vipadenant
Type: synthetic organic

Targets:
- A1 receptor [ADORA1] (antagonist, selective; pKi 7.2; human; PMID 19072055)
- A2A receptor [ADORA2A] (antagonist, selective; pKi 8.9; human; PMID 19072055)
- A2B receptor [ADORA2B] (antagonist, selective; pKi 7.2; human; PMID 19072055)
- A3 receptor [ADORA3] (antagonist, selective; pKi 6.0; human; PMID 19072055)